MNXR205601: reaction in the MetaNetX namespace

Reaction: Oxidized thioredoxin [side 1] = Oxidized thioredoxin [side 2]
Mass and charge balanced. Transport between compartments.

The same reaction in each source database:
- VMH HMR_6619: Oxidized thioredoxin [cytosol] => Oxidized thioredoxin [nucleus]
